Curated chemical-gene interactions, Comparative Toxicogenomics Database
Organism: organism not stated

The compound results in decreased activity of protein:
- PRKCB (PMID 16374459)

Compound: hispidin (MeSH C007946)
